Tmem176b (MGI:MGI:1916348)
GO-CAM causal activity model. Organism: Mus musculus.

Annotated activities:
- Tmem176b acts causally upstream of or within negative regulation of dendritic cell differentiation [PMID 20501748]
- Tmem176b has protein binding; input Tmem176a [PMID 20501748]